Organism: Caldicellulosiruptor saccharolyticus DSM 8903
Source: RegPrecise 3
Regulator type: Transcription factor
Regulation mode: repressor
Size: 2 genes in 1 operons
Method: comparative genomics reconstruction; positions are relative to the first gene's start codon

Regulated operons:
Operon iolG3-iolI
  Sites: CGTTGTAATTGATTACACTA at -72 (score 4.8); TTATGTAATCAATTACACTA at -38 (score 6)
  iolG3 (Csac_1172): Myo-inositol 2-dehydrogenase (EC 1.1.1.18)
  iolI (Csac_1173): Inosose isomerase (EC 5.3.99.-)

Regulon: IolR regulon
Biological process: Inositol utilization
Regulator family: LacI
Regulator locus tag: Csac_1171
Regulog: IolR - Thermoanaerobacterales
